MNXR148598: 4-hydroxy-tetrahydrodipicolinate reductase

Reaction: (2S,4S)-4-hydroxy-2,3,4,5-tetrahydrodipicolinate + NAD(P)H = NAD(P) + (S)-2,3,4,5-tetrahydrodipicolinate + H2O
Not balanced or not checked.
Compounds:
- (2S,4S)-4-hydroxy-2,3,4,5-tetrahydrodipicolinate (MNXM1137652; chebi:67139), C7H7NO5, charge -2, SMILES O=C([O-])C1=N[C@H](C(=O)[O-])C[C@H](O)C1
- NAD(P)H (MNXM162231; metacycM:NADH-P-OR-NOP), C21H26N7O14P2*, charge -2, SMILES [*]O[C@@H]1[C@H](O)[C@@H](COP(=O)([O-])OP(=O)([O-])OC[C@H]2O[C@@H](N3C=CCC(C(N)=O)=C3)[C@H](O)[C@@H]2O)O[C@H]1N1C=NC2=C1N=CN=C2N
- NAD(P) (MNXM137; metacycM:NAD-P-OR-NOP), C21H25N7O14P2*, charge -1, SMILES [*]O[C@@H]1[C@H](O)[C@@H](COP(=O)([O-])OP(=O)([O-])OC[C@H]2O[C@@H]([N+]3=CC=CC(C(N)=O)=C3)[C@H](O)[C@@H]2O)O[C@H]1N1C=NC2=C(N)N=CN=C21
- (S)-2,3,4,5-tetrahydrodipicolinate (MNXM480; chebi:16845), C7H7NO4, charge -2, SMILES O=C([O-])C1=N[C@H](C(=O)[O-])CCC1
- H2O (WATER; mnx:WATER), H2O, charge 0, SMILES [H]O[H]
EC numbers: 1.17.1.8 (4-hydroxy-tetrahydrodipicolinate reductase)

The same reaction in each source database:
- MetaCyc RXN-14014: (S)-2,3,4,5-tetrahydrodipicolinate + NAD(P)+ + H2O <= (2S,4S)-4-hydroxy-2,3,4,5-tetrahydrodipicolinate + NAD(P)H + H+
- ModelSEED rxn44123: H2O + tetrahydrodipicolinate + NAD-P-OR-NOP = H+ + (2S,4S)-4-Hydroxy-2,3,4,5-tetrahydrodipicolinate + NADH-P-OR-NOP
